L-rhamnose metabolism in Roseobacter denitrificans (strain ATCC 33942 / OCh 114) (Erythrobacter sp. (strain OCh 114)) (Roseobacter denitrificans)

Class: Carbohydrate metabolism

Member: L-rhamnose mutarotase, gene rhaM (RD1_3076), UniProt Q164K6, EC 5.1.3.32
  alpha-L-rhamnose = beta-L-rhamnose [RHEA:25584]
  Location: Cytoplasm
  Function: Involved in the anomeric conversion of L-rhamnose.
  Evidence for the pathway: by sequence model
